EC 6.1.1.1: tyrosine-tRNA ligase (BRENDA) (part 1 of 7)
Reaction: ATP + L-tyrosine + tRNATyr = AMP + diphosphate + L-tyrosyl-tRNATyr
Class: Ligases > Forming carbon-oxygen bonds > Ligases forming aminoacyl-tRNA and related compounds
Synonyms: CYT-18, CYT-18 protein, dTyRS, mini-tyrosyl-tRNA synthetase, mini-TyrRS, mitochondrial tyrosyl-tRNA synthetase, MjYRS, mt-TyrRS, mtTyrRS, NpAla TyrRS, p-BrPhe TyrRS, tRNATyr/tyrosyl-tRNA synthetase, Tyrosine translase, Tyrosine tRNA synthetase, Tyrosine--tRNA ligase, Tyrosine-transfer ribonucleate synthetase, Tyrosine-transfer RNA ligase, tyrosyl aminoacyl-tRNA synthetase, tyrosyl synthetase, tyrosyl tRNA synthetase, Tyrosyl--tRNA ligase, Tyrosyl-transfer ribonucleate synthetase, Tyrosyl-transfer ribonucleic acid synthetase, Tyrosyl-transfer RNA synthetase, Tyrosyl-tRNA ligase, Tyrosyl-tRNA synthetase, tyrosyl—tRNA synthetase, TyrRS, TyrRSs, TyrRZ, TYS1, YARS, YTS
KEGG pathways: Aminoacyl-tRNA biosynthesis; Purine metabolism
BRENDA pathways: tyrosine metabolism
MetaCyc pathways: tRNA charging

Protein in Staphylococcus aureus: studied in [Brown 1999, Jarvest 1999, Qiu 2001, Xiao 2011, Wang 2013, Xiao 2015, Sun 2014, Skupinska 2017]; tyrS (A6QHR2) [Li 2008]
Reaction and mechanism in Staphylococcus aureus: ATP + L-tyrosine + tRNATyr = AMP + diphosphate + L-tyrosyl-tRNATyr (the adenine ring is important to the binding of tyrosinyl adenylate to the enzyme, important water-mediated hydrogen interactions) [Brown 1999]; ATP + L-tyrosine + tRNATyr = AMP + diphosphate + L-tyrosyl-tRNATyr (mechanism) [Qiu 2001]; ATP + L-tyrosine + tRNATyr = AMP + diphosphate + L-tyrosyl-tRNATyr (molecular dynamics simulations of TyrRS in its free form and complexed with Tyr, ATP, tyrosyl adenylate and inhibitor respectively are carried out to investigate the ligand-linked conformational stability changes associated with its catalytic cycle. Unliganded TyrRS samples a more relaxed conformational space than substrate-bound TyrRS. There are three high flexibility regions encompassing residues 114-118, 128-133, and 226-238 respectively. The region which includes the KFGKS motif shows the highest difference in fluctuations) [Li 2008]
Natural substrates and products in Staphylococcus aureus: ATP + tyrosine + tRNATyr -> AMP + Tyr-tRNATyr + diphosphate (enzyme plays a key role in protein biosynthesis) [Brown 1999]; ATP + tyrosine + tRNATyr -> AMP + Tyr-tRNATyr + diphosphate [Jarvest 1999, Qiu 2001]; ATP + L-tyrosine + tRNATyr -> AMP + diphosphate + L-tyrosyl-tRNATyr [Wang 2013]
Substrates and products in Staphylococcus aureus: ATP + tyrosine + tRNATyr -> AMP + Tyr-tRNATyr + diphosphate (extreme high fidelity in charging the tRNA with an amino acid) [Brown 1999]
Cofactors in Staphylococcus aureus: ATP [Brown 1999, Qiu 2001, Wang 2013]
Metals and ions in Staphylococcus aureus: Mg2+ (required) [Brown 1999]
Inhibitors (-) in Staphylococcus aureus: L-tyrosinyl 1,4-anhydro-D-ribitol-5-O-phosphate [Brown 1999]; L-tyrosinyl 1-beta-naphthyl-1,4-anhydro-D-ribitol-5-O-phosphate [Brown 1999]; L-tyrosinyl uridine-5'-O-phosphate [Brown 1999]; L-tyrosinyl-2',3'-O-isopropylidene adenylate [Brown 1999]; L-tyrosinyl-2'-deoxy adenylate [Brown 1999]; L-tyrosinyl-3'-deoxy adenylate [Brown 1999]; no inhibition by L-tyrosinyl 1-beta-(E)-(3-ethoxycarbonyl-2-methylprop-2-enyl)-1,4-anhydro-D-ribitol-5-O-phosphate, N-(L-tyrosinyl)-N'-(5'-deoxy-5'-adenosinyl)-sulfamide, and 2(S)-amino-3-(4-hydroxyphenyl)propyl 1-(adenine-9-yl)-(E)-5,6-dideoxy-beta-D-ribohept-5-enfuranuronate hydrochloride [Brown 1999]; tyrosinyl adenylate [Brown 1999]; tyrosyl aryl dipeptides (inhibitor interacts with and occupies the key catalytic residues in the tyrosyl binding pocket of the catalytic site) [Jarvest 1999]; enzyme-inhibitor complexes [Qiu 2001]; 3-(3,4-dichlorophenyl)-4-(2-(4-methylpiperazin-1-yl)ethoxy)furan-2(5H)-one [Xiao 2011]; 3-(3,4-difluorophenyl)-4-(2-(piperidin-1-yl)ethoxy)furan-2(5H)-one [Xiao 2011]; 3-(3,4-dimethoxyphenyl)-4-(2-(4-methylpiperazin-1-yl)ethoxy)furan-2(5H)-one [Xiao 2011]; 3-(3,4-dimethoxyphenyl)-4-(2-(piperidin-1-yl)ethoxy)furan-2(5H)-one [Xiao 2011]; 3-(3-bromophenyl)-4-(2-morpholinoethoxy)furan-2(5H)-one [Xiao 2011]; 3-(3-chlorophenyl)-4-(2-morpholinoethoxy)furan-2(5H)-one [Xiao 2011]; 3-(3-hydroxyphenyl)-4-(2-morpholinoethoxy)furan-2(5H)-one [Xiao 2011]; 3-(3-methoxyphenyl)-4-(2-morpholinoethoxy)furan-2(5H)-one [Xiao 2011]; 3-(4-bromophenyl)-4-(2-morpholinoethoxy)furan-2(5H)-one [Xiao 2011]; 3-(4-chlorophenyl)-4-(2-morpholinoethoxy)furan-2(5H)-one [Xiao 2011]; 3-(4-hydroxyphenyl)-4-(2-morpholinoethoxy)furan-2(5H)-one (replacement of the morpholine-ring in the side chain of the compound with a substituent containing more hydrophilic groups is probably more suitable for further modification. Most potent agent against Staphylococcus aureus ATCC 25923 with MIC50 value of 0.00023 mg/ml) [Xiao 2011]; 3-(4-methoxyphenyl)-4-(2-morpholinoethoxy)furan-2(5H)-one [Xiao 2011]; 3-phenyl-4-(2-(piperidin-1-yl)ethoxy)furan-2(5H)-one [Xiao 2011]; 3-phenyl-4-(2-(propylamino)ethoxy)furan-2(5H)-one [Xiao 2011]; 3-phenyl-4-(2-(pyrrolidin-1-yl)ethoxy)furan-2(5H)-one [Xiao 2011]; 4-(2-(2-(4-nitrophenyl)hydrazinyl)ethoxy)-3-phenylfuran-2(5H)-one [Xiao 2011]; 4-(2-(4-methylpiperazin-1-yl)ethoxy)-3-phenylfuran-2(5H)-one [Xiao 2011]; 4-(2-(benzylamino)ethoxy)-3-phenylfuran-2(5H)-one [Xiao 2011]; 4-(2-(butylamino)ethoxy)-3-phenylfuran-2(5H)-one [Xiao 2011]
Inhibitors (-) in Staphylococcus aureus: 4-(2-(cyclohexylamino)ethoxy)-3-(3,4-dimethoxyphenyl)furan-2(5H)-one [Xiao 2011]; 4-(2-(cyclohexylamino)ethoxy)-3-phenylfuran-2(5H)-one [Xiao 2011]; 4-(2-morpholinoethoxy)-3-phenylfuran-2(5H)-one [Xiao 2011]; synthesis of a series of novel 4-alkoxy-3-arylfuran-2(5H)-ones as tyrosyl-tRNA synthetase inhibitors, binding model and structure-activity relationship, MIC50 values, overview [Xiao 2011]; 4-(2-(2,4-dichlorophenylformyloxy)ethoxy)-3-phenylfuran-2(5H)-one [Wang 2013]; 4-(2-(2,4-dihydroxyphenylformyloxy)ethoxy)-3-phenylfuran-2(5H)-one [Wang 2013]; 4-(2-(2,5-dichlorophenylformyloxy)ethoxy)-3-phenylfuran-2(5H)-one [Wang 2013]; 4-(2-(2-chlorophenylformyloxy)ethoxy)-3-phenylfuran-2(5H)-one [Wang 2013]; 4-(2-(2-hydroxyphenylformyloxyl)ethoxy)-3-phenylfuran-2(5H)-one [Wang 2013]; 4-(2-(2-methoxyphenylformyloxy)ethoxy)-3-phenylfuran-2(5H)-one [Wang 2013]; 4-(2-(2-methylphenylformyloxy)ethoxy)-3-phenylfuran-2(5H)-one [Wang 2013]; 4-(2-(2-nitrophenylformyloxyl)ethoxy)-3-phenylfuran-2(5H)-one [Wang 2013]; 4-(2-(3,4-dichlorophenylformyloxy)ethoxy)-3-phenylfuran-2(5H)-one [Wang 2013]; 4-(2-(3,4-dihydroxyphenylformyloxy)ethoxy)-3-phenylfuran-2(5H)-one [Wang 2013]; 4-(2-(3,4-dimethoxyphenylacetyloxy)ethoxy)-3-phenylfuran-2(5H)-one [Wang 2013]; 4-(2-(3,5-dihydroxyphenylformyloxy)ethoxy)-3-phenylfuran-2(5H)-one [Wang 2013]; 4-(2-(3-bromophenylacetyloxy)ethoxy)-3-(4-chlorophenyl)furan-2(5H)-one [Wang 2013]; 4-(2-(3-chlorophenylacetyloxy)ethoxy)-3-(4-chlorophenyl)furan-2(5H)-one [Wang 2013]; 4-(2-(3-chlorophenylacetyloxy)ethoxy)-3-phenylfuran-2(5H)-one [Wang 2013]; 4-(2-(3-chlorophenylformyloxy)ethoxy)-3-(4-chlorophenyl)furan-2(5H)-one [Wang 2013]; 4-(2-(3-methylphenylformyloxy)ethoxy)-3-phenylfuran-2(5H)-one [Wang 2013]; 4-(2-(3-nitrophenylformyloxy)ethoxy)-3-phenylfuran-2(5H)-one [Wang 2013]; 4-(2-(3-pyridylformyloxy)ethoxy)-3-phenylfuran-2(5H)-one [Wang 2013]; 4-(2-(3-trifluoromethylphenylformyoxy)ethoxy)-3-phenylfuran-2(5H)-one [Wang 2013]; 4-(2-(4-bromophenylacetyloxy)ethoxy)-3-(4-chlorophenyl)furan-2(5H)-one [Wang 2013]; 4-(2-(4-bromophenylacetyloxy)ethoxy)-3-phenylfuran-2(5H)-one [Wang 2013]; 4-(2-(4-chlorophenylacetyloxy)ethoxy)-3-(4-chlorophenyl)furan-2(5H)-one [Wang 2013]; 4-(2-(4-chlorophenylformyloxy)ethoxy)-3-phenylfuran-2(5H)-one [Wang 2013]; 4-(2-(4-fluorophenylacetyloxy)ethoxy)-3-(4-chlorophenyl)furan-2(5H)-one [Wang 2013]; 4-(2-(4-fluorophenylacetyloxy)ethoxy)-3-phenylfuran-2(5H)-one [Wang 2013]; 4-(2-(4-fluorophenylformyloxy)ethoxy)-3-phenylfuran-2(5H)-one [Wang 2013]
Inhibitors (-) in Staphylococcus aureus: 4-(2-(4-hydroxyphenylacetyloxy)ethoxy)-3-(4-chlorophenyl)furan-2(5H)-one [Wang 2013]; 4-(2-(4-hydroxyphenylacetyloxy)ethoxy)-3-phenylfuran-2(5H)-one [Wang 2013]; 4-(2-(4-hydroxyphenylformyloxy)ethoxy)-3-phenylfuran-2(5H)-one [Wang 2013]; 4-(2-(4-methylphenylformyloxy)ethoxy)-3-phenylfuran-2(5H)-one [Wang 2013]; 4-(2-(4-nitrophenylformyloxy)ethoxy)-3-phenylfuran-2(5H)-one [Wang 2013]; 4-(2-(6-hydroxynaphthalen-2-ylformyloxy)ethoxy)-3-phenylfuran-2(5H)-one [Wang 2013]; 4-(2-(naphthalen-2-ylformyloxy)ethoxy)-3-phenylfuran-2(5H)-one [Wang 2013]; 4-(2-butyryloxyethoxy)-3-phenylfuran-2(5H)-one [Wang 2013]; 4-(2-hexanoyloxyethoxy)-3-phenylfuran-2(5H)-one [Wang 2013]; 4-(2-octanoyloxyethoxy)-3-phenylfuran-2(5H)-one [Wang 2013]; 4-(2-phenylacetyloxylethoxy)-3-phenylfuran-2(5H)-one [Wang 2013]; 3-phenyl-4-(phenylamino)furan-2(5H)-one [Xiao 2015]; synthesis and evaluation of new tyrosyl-tRNA synthetase inhibitors as antibacterial agents based on a N2-(arylacetyl)glycinanilide scaffold, molecular docking study, antimicrobial activity, overview [Xiao 2015]; N-(2-chlorophenyl)-N2-(phenylacetyl)glycinamide [Xiao 2015]; N-(3,5-dichlorophenyl)-N2-(phenylacetyl)glycinamide [Xiao 2015]; N-(3,5-difluorophenyl)-N2-(phenylacetyl)glycinamide [Xiao 2015]; N-(3,5-dimethoxyphenyl)-N2-(phenylacetyl)glycinamide [Xiao 2015]; N-(3-chlorophenyl)-N2-(phenylacetyl)glycinamide [Xiao 2015]; N-(3-nitrophenyl)-N2-(phenylacetyl)glycinamide [Xiao 2015]; N-(4-bromophenyl)-N2-(phenylacetyl)glycinamide [Xiao 2015]; N-(4-bromophenyl)-N2-[(2-chlorophenyl)acetyl]glycinamide [Xiao 2015]; N-(4-bromophenyl)-N2-[(3-bromophenyl)acetyl]glycinamide [Xiao 2015]; N-(4-bromophenyl)-N2-[(3-chlorophenyl)acetyl]glycinamide [Xiao 2015]; N-(4-chlorophenyl)-N2-(phenylacetyl)glycinamide [Xiao 2015]; N-(4-methoxyphenyl)-N2-(phenylacetyl)glycinamide [Xiao 2015]; N-(4-nitrophenyl)-N2-(phenylacetyl)glycinamide [Xiao 2015]; N-phenyl-N2-(phenylacetyl)glycinamide [Xiao 2015]; N2-[(2-chlorophenyl)acetyl]-N-(4-methoxyphenyl)glycinamide [Xiao 2015]; N2-[(2-chlorophenyl)acetyl]-N-(4-nitrophenyl)glycinamide [Xiao 2015]; N2-[(2-hydroxyphenyl)acetyl]-N-(4-methoxyphenyl)glycinamide [Xiao 2015]; N2-[(3,4-dimethoxyphenyl)acetyl]-N-(4-methoxyphenyl)glycinamide [Xiao 2015]; N2-[(3,4-dimethoxyphenyl)acetyl]-N-(4-nitrophenyl)glycinamide [Xiao 2015]; N2-[(3-chlorophenyl)acetyl]-N-(4-methoxyphenyl)glycinamide [Xiao 2015]; N2-[(3-chlorophenyl)acetyl]-N-(4-methylphenyl)glycinamide [Xiao 2015]; N2-[(3-chlorophenyl)acetyl]-N-(4-nitrophenyl)glycinamide [Xiao 2015]
Inhibitors (-) in Staphylococcus aureus: N2-[(3-fluorophenyl)acetyl]-N-(4-methoxyphenyl)glycinamide [Xiao 2015]; N2-[(3-fluorophenyl)acetyl]-N-(4-nitrophenyl)glycinamide [Xiao 2015]; N2-[(3-hydroxyphenyl)acetyl]-N-(4-methoxyphenyl)glycinamide [Xiao 2015]; N2-[(3-hydroxyphenyl)acetyl]-N-(4-nitrophenyl)glycinamide [Xiao 2015]; N2-[(4-chlorophenyl)acetyl]-N-(3,5-dichlorophenyl)glycinamide [Xiao 2015]; N2-[(4-chlorophenyl)acetyl]-N-(4-methoxyphenyl)glycinamide [Xiao 2015]; N2-[(4-fluorophenyl)acetyl]-N-(4-methoxyphenyl)glycinamide [Xiao 2015]; N2-[(4-fluorophenyl)acetyl]-N-(4-nitrophenyl)glycinamide [Xiao 2015]; N2-[(4-hydroxyphenyl)acetyl]-N-(4-methoxyphenyl)glycinamide [Xiao 2015]; N2-[(4-hydroxyphenyl)acetyl]-N-(4-nitrophenyl)glycinamide [Xiao 2015]; N2-[(4-methylphenyl)acetyl]-N-(4-nitrophenyl)glycinamide [Xiao 2015]; 4-[(naphthalen-1-yl)methyl]-5-oxo-2,5-dihydrothiophen-3-yl 2-bromobenzoate [Sun 2014]; 4-[(naphthalen-1-yl)methyl]-5-oxo-2,5-dihydrothiophen-3-yl 2-chlorobenzoate [Sun 2014]; 4-[(naphthalen-1-yl)methyl]-5-oxo-2,5-dihydrothiophen-3-yl 2-chloropyridine-3-carboxylate [Sun 2014]; 4-[(naphthalen-1-yl)methyl]-5-oxo-2,5-dihydrothiophen-3-yl 2-fluorobenzoate [Sun 2014]; 4-[(naphthalen-1-yl)methyl]-5-oxo-2,5-dihydrothiophen-3-yl 2-methoxybenzoate [Sun 2014]; 4-[(naphthalen-1-yl)methyl]-5-oxo-2,5-dihydrothiophen-3-yl 2-methylbenzoate [Sun 2014]; 4-[(naphthalen-1-yl)methyl]-5-oxo-2,5-dihydrothiophen-3-yl 2-nitrobenzoate [Sun 2014]; 4-[(naphthalen-1-yl)methyl]-5-oxo-2,5-dihydrothiophen-3-yl 3-(3-methylphenyl)propanoate [Sun 2014]; 4-[(naphthalen-1-yl)methyl]-5-oxo-2,5-dihydrothiophen-3-yl 3-(4-methylphenyl)propanoate [Sun 2014]; 4-[(naphthalen-1-yl)methyl]-5-oxo-2,5-dihydrothiophen-3-yl 3-aminobenzoate [Sun 2014]; 4-[(naphthalen-1-yl)methyl]-5-oxo-2,5-dihydrothiophen-3-yl 3-bromobenzoate [Sun 2014]; 4-[(naphthalen-1-yl)methyl]-5-oxo-2,5-dihydrothiophen-3-yl 3-chlorobenzoate [Sun 2014]; 4-[(naphthalen-1-yl)methyl]-5-oxo-2,5-dihydrothiophen-3-yl 3-fluorobenzoate [Sun 2014]; 4-[(naphthalen-1-yl)methyl]-5-oxo-2,5-dihydrothiophen-3-yl 3-hydroxybenzoate [Sun 2014]; 4-[(naphthalen-1-yl)methyl]-5-oxo-2,5-dihydrothiophen-3-yl 3-methylbenzoate [Sun 2014]; 4-[(naphthalen-1-yl)methyl]-5-oxo-2,5-dihydrothiophen-3-yl 3-phenylpropanoate [Sun 2014]; 4-[(naphthalen-1-yl)methyl]-5-oxo-2,5-dihydrothiophen-3-yl 4-aminobenzoate [Sun 2014]; 4-[(naphthalen-1-yl)methyl]-5-oxo-2,5-dihydrothiophen-3-yl 4-bromobenzoate [Sun 2014]; 4-[(naphthalen-1-yl)methyl]-5-oxo-2,5-dihydrothiophen-3-yl 4-chlorobenzoate [Sun 2014]
Inhibitors (-) in Staphylococcus aureus: 4-[(naphthalen-1-yl)methyl]-5-oxo-2,5-dihydrothiophen-3-yl 4-fluorobenzoate [Sun 2014]; 4-[(naphthalen-1-yl)methyl]-5-oxo-2,5-dihydrothiophen-3-yl 4-hydroxybenzoate [Sun 2014]; 4-[(naphthalen-1-yl)methyl]-5-oxo-2,5-dihydrothiophen-3-yl 4-methylbenzoate [Sun 2014]; 4-[(naphthalen-1-yl)methyl]-5-oxo-2,5-dihydrothiophen-3-yl 6-chloropyridine-3-carboxylate [Sun 2014]; 4-[(naphthalen-1-yl)methyl]-5-oxo-2,5-dihydrothiophen-3-yl 6-hydroxypyridine-3-carboxylate [Sun 2014]; 4-[(naphthalen-1-yl)methyl]-5-oxo-2,5-dihydrothiophen-3-yl benzoate [Sun 2014]; 4-[(naphthalen-1-yl)methyl]-5-oxo-2,5-dihydrothiophen-3-yl pyridine-3-carboxylate [Sun 2014]; 4-[(naphthalen-1-yl)methyl]-5-oxo-2,5-dihydrothiophen-3-yl pyridine-4-carboxylate [Sun 2014]; synthesis and evaluation of a series of novel 4-hydroxy-3-(naphthalen-1-ylmethyl)thiophen-2(5H)-ones as tyrosyl-tRNA synthetase inhibitors, molecular docking, structure-activity relationships, overview [Sun 2014]; acacetin (strong inhibition) [Skupinska 2017]; chrysin (strong inhibition) [Skupinska 2017]; natural compounds as inhibitors of tyrosyl-tRNA synthetase, effects of various polyphenols, alkaloids, and terpenes-secondary metabolites produced by higher plants, overview. Most of them act as competitive inhibitors. Structure-activity relationship shows that the most potent flavonoid inhibitors contain hydroxyl group at position 5 and 7 of A ring and a -OCH3 group at position 4' of B ring [Skupinska 2017]
Ki in Staphylococcus aureus: 0.000011 mM for L-tyrosinyl adenylate (pH 7.9, 37°C) [Brown 1999]; 0.000026 mM for L-tyrosinyl-2',3'-O-isopropylidene adenylate (pH 7.9, 37°C) [Brown 1999]; 0.00021 mM for L-tyrosinyl uridine-5'-O-phosphate (pH 7.9, 37°C) [Brown 1999]; 0.1 mM for L-tyrosinyl-2'-deoxy adenylate (pH 7.9, 37°C) [Brown 1999]; 0.14 mM for L-tyrosinyl-3'-deoxy adenylate (pH 7.9, 37°C) [Brown 1999]; 0.15 mM for L-tyrosinyl 1-beta-naphthyl-1,4-anhydro-D-ribitol-5-O-phosphate (pH 7.9, 37°C) [Brown 1999]; 0.42 mM for L-tyrosinyl 1,4-anhydro-D-ribitol-5-O-phosphate (pH 7.9, 37°C) [Brown 1999]
IC50 in Staphylococcus aureus: 0.0001 mM for 3-(4-hydroxyphenyl)-4-(2-morpholinoethoxy)furan-2(5H)-one (pH not specified in the publication, temperature not specified in the publication) [Xiao 2011]; 0.00062 mM for 3-(4-chlorophenyl)-4-(2-morpholinoethoxy)furan-2(5H)-one (pH not specified in the publication, temperature not specified in the publication) [Xiao 2011]; 0.0024 mM for 3-(4-bromophenyl)-4-(2-morpholinoethoxy)furan-2(5H)-one (pH not specified in the publication, temperature not specified in the publication) [Xiao 2011]; 0.0062 mM for 4-(2-morpholinoethoxy)-3-phenylfuran-2(5H)-one (pH not specified in the publication, temperature not specified in the publication) [Xiao 2011]; 0.0086 mM for 4-(2-(4-methylpiperazin-1-yl)ethoxy)-3-phenylfuran-2(5H)-one (pH not specified in the publication, temperature not specified in the publication) [Xiao 2011]; 0.0205 mM for 3-(3-chlorophenyl)-4-(2-morpholinoethoxy)furan-2(5H)-one (pH not specified in the publication, temperature not specified in the publication) [Xiao 2011]; 0.0243 mM for 3-(3-bromophenyl)-4-(2-morpholinoethoxy)furan-2(5H)-one (pH not specified in the publication, temperature not specified in the publication) [Xiao 2011]; 0.0256 mM for 3-(3-hydroxyphenyl)-4-(2-morpholinoethoxy)furan-2(5H)-one (pH not specified in the publication, temperature not specified in the publication) [Xiao 2011]; 0.0291 mM for 3-phenyl-4-(2-(propylamino)ethoxy)furan-2(5H)-one (pH not specified in the publication, temperature not specified in the publication) [Xiao 2011]; 0.0328 mM for 3-(4-methoxyphenyl)-4-(2-morpholinoethoxy)furan-2(5H)-one (pH not specified in the publication, temperature not specified in the publication) [Xiao 2011]; 0.0355 mM for 3-phenyl-4-(2-(pyrrolidin-1-yl)ethoxy)furan-2(5H)-one (pH not specified in the publication, temperature not specified in the publication) [Xiao 2011]; 0.0375 mM for 3-(3-methoxyphenyl)-4-(2-morpholinoethoxy)furan-2(5H)-one (pH not specified in the publication, temperature not specified in the publication) [Xiao 2011]; 0.0536 mM for 3-phenyl-4-(2-(piperidin-1-yl)ethoxy)furan-2(5H)-one (pH not specified in the publication, temperature not specified in the publication) [Xiao 2011]; 0.0719 mM for 4-(2-(butylamino)ethoxy)-3-phenylfuran-2(5H)-one (pH not specified in the publication, temperature not specified in the publication) [Xiao 2011]; 0.0874 mM for 4-(2-(cyclohexylamino)ethoxy)-3-phenylfuran-2(5H)-one (pH not specified in the publication, temperature not specified in the publication) [Xiao 2011]
IC50 in Staphylococcus aureus: 0.1 mM for 4-(2-(benzylamino)ethoxy)-3-phenylfuran-2(5H)-one (above, pH not specified in the publication, temperature not specified in the publication) [Xiao 2011]; 0.1 mM for 4-(2-(2-(4-nitrophenyl)hydrazinyl)ethoxy)-3-phenylfuran-2(5H)-one (above, pH not specified in the publication, temperature not specified in the publication) [Xiao 2011]; 0.1 mM for 4-(2-(cyclohexylamino)ethoxy)-3-(3,4-dimethoxyphenyl)furan-2(5H)-one (above, pH not specified in the publication, temperature not specified in the publication) [Xiao 2011]; 0.1 mM for 3-(3,4-dimethoxyphenyl)-4-(2-(piperidin-1-yl)ethoxy)furan-2(5H)-one (above, pH not specified in the publication, temperature not specified in the publication) [Xiao 2011]; 0.1 mM for 3-(3,4-dimethoxyphenyl)-4-(2-(4-methylpiperazin-1-yl)ethoxy)furan-2(5H)-one (above, pH not specified in the publication, temperature not specified in the publication) [Xiao 2011]; 0.1 mM for 3-(3,4-dichlorophenyl)-4-(2-(4-methylpiperazin-1-yl)ethoxy)furan-2(5H)-one (above, pH not specified in the publication, temperature not specified in the publication) [Xiao 2011]; 0.1 mM for 3-(3,4-difluorophenyl)-4-(2-(piperidin-1-yl)ethoxy)furan-2(5H)-one (above, pH not specified in the publication, temperature not specified in the publication) [Xiao 2011]; 0.0009 mM for 4-(2-(3-chlorophenylformyloxy)ethoxy)-3-(4-chlorophenyl)furan-2(5H)-one (in 100 mM Tris/Cl pH 7.9, 50 mM KCl, 16 mM MgCl2, at 37°C) [Wang 2013]; 0.0011 mM for 4-(2-(3-chlorophenylacetyloxy)ethoxy)-3-(4-chlorophenyl)furan-2(5H)-one (in 100 mM Tris/Cl pH 7.9, 50 mM KCl, 16 mM MgCl2, at 37°C) [Wang 2013]; 0.0035 mM for 4-(2-(3-bromophenylacetyloxy)ethoxy)-3-(4-chlorophenyl)furan-2(5H)-one (in 100 mM Tris/Cl pH 7.9, 50 mM KCl, 16 mM MgCl2, at 37°C) [Wang 2013]; 0.0043 mM for 4-(2-(3-trifluoromethylphenylformyoxy)ethoxy)-3-phenylfuran-2(5H)-one (in 100 mM Tris/Cl pH 7.9, 50 mM KCl, 16 mM MgCl2, at 37°C) [Wang 2013]; 0.0052 mM for 4-(2-(4-nitrophenylformyloxy)ethoxy)-3-phenylfuran-2(5H)-one (in 100 mM Tris/Cl pH 7.9, 50 mM KCl, 16 mM MgCl2, at 37°C) [Wang 2013]; 0.0052 mM for 4-(2-(2,5-dichlorophenylformyloxy)ethoxy)-3-phenylfuran-2(5H)-one (in 100 mM Tris/Cl pH 7.9, 50 mM KCl, 16 mM MgCl2, at 37°C) [Wang 2013]; 0.0057 mM for 4-(2-(4-fluorophenylacetyloxy)ethoxy)-3-(4-chlorophenyl)furan-2(5H)-one (in 100 mM Tris/Cl pH 7.9, 50 mM KCl, 16 mM MgCl2, at 37°C) [Wang 2013]; 0.0067 mM for 4-(2-(3,5-dihydroxyphenylformyloxy)ethoxy)-3-phenylfuran-2(5H)-one (in 100 mM Tris/Cl pH 7.9, 50 mM KCl, 16 mM MgCl2, at 37°C) [Wang 2013]
IC50 in Staphylococcus aureus: 0.0075 mM for 4-(2-(4-fluorophenylformyloxy)ethoxy)-3-phenylfuran-2(5H)-one (in 100 mM Tris/Cl pH 7.9, 50 mM KCl, 16 mM MgCl2, at 37°C) [Wang 2013]; 0.0079 mM for 4-(2-(4-hydroxyphenylacetyloxy)ethoxy)-3-(4-chlorophenyl)furan-2(5H)-one (in 100 mM Tris/Cl pH 7.9, 50 mM KCl, 16 mM MgCl2, at 37°C) [Wang 2013]; 0.0088 mM for 4-(2-(4-chlorophenylformyloxy)ethoxy)-3-phenylfuran-2(5H)-one (in 100 mM Tris/Cl pH 7.9, 50 mM KCl, 16 mM MgCl2, at 37°C) [Wang 2013]; 0.0093 mM for 4-(2-(4-chlorophenylacetyloxy)ethoxy)-3-(4-chlorophenyl)furan-2(5H)-one (in 100 mM Tris/Cl pH 7.9, 50 mM KCl, 16 mM MgCl2, at 37°C) [Wang 2013]; 0.0112 mM for 4-(2-(4-hydroxyphenylformyloxy)ethoxy)-3-phenylfuran-2(5H)-one (in 100 mM Tris/Cl pH 7.9, 50 mM KCl, 16 mM MgCl2, at 37°C) [Wang 2013]; 0.0128 mM for 4-(2-phenylacetyloxylethoxy)-3-phenylfuran-2(5H)-one (in 100 mM Tris/Cl pH 7.9, 50 mM KCl, 16 mM MgCl2, at 37°C) [Wang 2013]; 0.0165 mM for 4-(2-(2,4-dichlorophenylformyloxy)ethoxy)-3-phenylfuran-2(5H)-one (in 100 mM Tris/Cl pH 7.9, 50 mM KCl, 16 mM MgCl2, at 37°C) [Wang 2013]; 0.0167 mM for 4-(2-(4-bromophenylacetyloxy)ethoxy)-3-(4-chlorophenyl)furan-2(5H)-one (in 100 mM Tris/Cl pH 7.9, 50 mM KCl, 16 mM MgCl2, at 37°C) [Wang 2013]; 0.0168 mM for 4-(2-(6-hydroxynaphthalen-2-ylformyloxy)ethoxy)-3-phenylfuran-2(5H)-one (in 100 mM Tris/Cl pH 7.9, 50 mM KCl, 16 mM MgCl2, at 37°C) [Wang 2013]; 0.0177 mM for 4-(2-(naphthalen-2-ylformyloxy)ethoxy)-3-phenylfuran-2(5H)-one (in 100 mM Tris/Cl pH 7.9, 50 mM KCl, 16 mM MgCl2, at 37°C) [Wang 2013]; 0.0178 mM for 4-(2-(4-methylphenylformyloxy)ethoxy)-3-phenylfuran-2(5H)-one (in 100 mM Tris/Cl pH 7.9, 50 mM KCl, 16 mM MgCl2, at 37°C) [Wang 2013]; 0.0182 mM for 4-(2-(2-nitrophenylformyloxyl)ethoxy)-3-phenylfuran-2(5H)-one (in 100 mM Tris/Cl pH 7.9, 50 mM KCl, 16 mM MgCl2, at 37°C) [Wang 2013]; 0.026 mM for 4-(2-(3-pyridylformyloxy)ethoxy)-3-phenylfuran-2(5H)-one (in 100 mM Tris/Cl pH 7.9, 50 mM KCl, 16 mM MgCl2, at 37°C) [Wang 2013]; 0.0334 mM for 4-(2-(3,4-dichlorophenylformyloxy)ethoxy)-3-phenylfuran-2(5H)-one (in 100 mM Tris/Cl pH 7.9, 50 mM KCl, 16 mM MgCl2, at 37°C) [Wang 2013]; 0.041 mM for 4-(2-octanoyloxyethoxy)-3-phenylfuran-2(5H)-one (in 100 mM Tris/Cl pH 7.9, 50 mM KCl, 16 mM MgCl2, at 37°C) [Wang 2013]; 0.0414 mM for 4-(2-(2-hydroxyphenylformyloxyl)ethoxy)-3-phenylfuran-2(5H)-one (in 100 mM Tris/Cl pH 7.9, 50 mM KCl, 16 mM MgCl2, at 37°C) [Wang 2013]; 0.0478 mM for 4-(2-hexanoyloxyethoxy)-3-phenylfuran-2(5H)-one (in 100 mM Tris/Cl pH 7.9, 50 mM KCl, 16 mM MgCl2, at 37°C) [Wang 2013]
IC50 in Staphylococcus aureus: 0.0481 mM for 4-(2-(4-bromophenylacetyloxy)ethoxy)-3-phenylfuran-2(5H)-one (in 100 mM Tris/Cl pH 7.9, 50 mM KCl, 16 mM MgCl2, at 37°C) [Wang 2013]; 0.0502 mM for 4-(2-(2,4-dihydroxyphenylformyloxy)ethoxy)-3-phenylfuran-2(5H)-one (in 100 mM Tris/Cl pH 7.9, 50 mM KCl, 16 mM MgCl2, at 37°C) [Wang 2013]; 0.0568 mM for 4-(2-(2-chlorophenylformyloxy)ethoxy)-3-phenylfuran-2(5H)-one (in 100 mM Tris/Cl pH 7.9, 50 mM KCl, 16 mM MgCl2, at 37°C) [Wang 2013]; 0.0647 mM for 4-(2-(2-methoxyphenylformyloxy)ethoxy)-3-phenylfuran-2(5H)-one (in 100 mM Tris/Cl pH 7.9, 50 mM KCl, 16 mM MgCl2, at 37°C) [Wang 2013]; 0.0753 mM for 4-(2-(3,4-dihydroxyphenylformyloxy)ethoxy)-3-phenylfuran-2(5H)-one (in 100 mM Tris/Cl pH 7.9, 50 mM KCl, 16 mM MgCl2, at 37°C) [Wang 2013]; 0.081 mM for 4-(2-(3-methylphenylformyloxy)ethoxy)-3-phenylfuran-2(5H)-one (in 100 mM Tris/Cl pH 7.9, 50 mM KCl, 16 mM MgCl2, at 37°C) [Wang 2013]; 0.0838 mM for 4-(2-(3,4-dimethoxyphenylacetyloxy)ethoxy)-3-phenylfuran-2(5H)-one (in 100 mM Tris/Cl pH 7.9, 50 mM KCl, 16 mM MgCl2, at 37°C) [Wang 2013]; 0.0846 mM for 4-(2-butyryloxyethoxy)-3-phenylfuran-2(5H)-one (in 100 mM Tris/Cl pH 7.9, 50 mM KCl, 16 mM MgCl2, at 37°C) [Wang 2013]; 0.0936 mM for 4-(2-(4-fluorophenylacetyloxy)ethoxy)-3-phenylfuran-2(5H)-one (in 100 mM Tris/Cl pH 7.9, 50 mM KCl, 16 mM MgCl2, at 37°C) [Wang 2013]; 0.1 mM for 4-(2-(2-methylphenylformyloxy)ethoxy)-3-phenylfuran-2(5H)-one (IC50 above 0.1 mM, in 100 mM Tris/Cl pH 7.9, 50 mM KCl, 16 mM MgCl2, at 37°C) [Wang 2013]; 0.1 mM for 4-(2-(3-nitrophenylformyloxy)ethoxy)-3-phenylfuran-2(5H)-one (IC50 above 0.1 mM, in 100 mM Tris/Cl pH 7.9, 50 mM KCl, 16 mM MgCl2, at 37°C) [Wang 2013]; 0.1 mM for 4-(2-(3-chlorophenylacetyloxy)ethoxy)-3-phenylfuran-2(5H)-one (IC50 above 0.1 mM, in 100 mM Tris/Cl pH 7.9, 50 mM KCl, 16 mM MgCl2, at 37°C) [Wang 2013]; 0.1 mM for 4-(2-(4-hydroxyphenylacetyloxy)ethoxy)-3-phenylfuran-2(5H)-one (IC50 above 0.1 mM, in 100 mM Tris/Cl pH 7.9, 50 mM KCl, 16 mM MgCl2, at 37°C) [Wang 2013]; 0.0111 mM for 4-[(naphthalen-1-yl)methyl]-5-oxo-2,5-dihydrothiophen-3-yl 3-(4-methylphenyl)propanoate (pH 7.9, 37°C, recombinant enzyme) [Sun 2014]; 0.01898 mM for 4-[(naphthalen-1-yl)methyl]-5-oxo-2,5-dihydrothiophen-3-yl 3-(3-methylphenyl)propanoate (pH 7.9, 37°C, recombinant enzyme) [Sun 2014]; 0.04332 mM for 4-[(naphthalen-1-yl)methyl]-5-oxo-2,5-dihydrothiophen-3-yl benzoate (pH 7.9, 37°C, recombinant enzyme) [Sun 2014]; 0.04476 mM for 4-[(naphthalen-1-yl)methyl]-5-oxo-2,5-dihydrothiophen-3-yl 4-hydroxybenzoate (pH 7.9, 37°C, recombinant enzyme) [Sun 2014]
IC50 in Staphylococcus aureus: 0.04894 mM for 4-[(naphthalen-1-yl)methyl]-5-oxo-2,5-dihydrothiophen-3-yl 4-aminobenzoate (pH 7.9, 37°C, recombinant enzyme) [Sun 2014]; 0.05008 mM for 4-[(naphthalen-1-yl)methyl]-5-oxo-2,5-dihydrothiophen-3-yl 4-methylbenzoate (pH 7.9, 37°C, recombinant enzyme) [Sun 2014]; 0.05117 mM for 4-[(naphthalen-1-yl)methyl]-5-oxo-2,5-dihydrothiophen-3-yl 4-bromobenzoate (pH 7.9, 37°C, recombinant enzyme) [Sun 2014]; 0.05523 mM for 4-[(naphthalen-1-yl)methyl]-5-oxo-2,5-dihydrothiophen-3-yl 4-chlorobenzoate (pH 7.9, 37°C, recombinant enzyme) [Sun 2014]; 0.06514 mM for 4-[(naphthalen-1-yl)methyl]-5-oxo-2,5-dihydrothiophen-3-yl 4-fluorobenzoate (pH 7.9, 37°C, recombinant enzyme) [Sun 2014]; 0.069 mM for 4-[(naphthalen-1-yl)methyl]-5-oxo-2,5-dihydrothiophen-3-yl 3-methylbenzoate (pH 7.9, 37°C, recombinant enzyme) [Sun 2014]; 0.07109 mM for 4-[(naphthalen-1-yl)methyl]-5-oxo-2,5-dihydrothiophen-3-yl 3-aminobenzoate (pH 7.9, 37°C, recombinant enzyme) [Sun 2014]; 0.07211 mM for 4-[(naphthalen-1-yl)methyl]-5-oxo-2,5-dihydrothiophen-3-yl 3-hydroxybenzoate (pH 7.9, 37°C, recombinant enzyme) [Sun 2014]; 0.08214 mM for 4-[(naphthalen-1-yl)methyl]-5-oxo-2,5-dihydrothiophen-3-yl 3-fluorobenzoate (pH 7.9, 37°C, recombinant enzyme) [Sun 2014]; 0.083 mM for 4-[(naphthalen-1-yl)methyl]-5-oxo-2,5-dihydrothiophen-3-yl 3-phenylpropanoate (pH 7.9, 37°C, recombinant enzyme) [Sun 2014]; 0.08313 mM for 4-[(naphthalen-1-yl)methyl]-5-oxo-2,5-dihydrothiophen-3-yl 3-bromobenzoate (pH 7.9, 37°C, recombinant enzyme) [Sun 2014]; 0.08613 mM for 4-[(naphthalen-1-yl)methyl]-5-oxo-2,5-dihydrothiophen-3-yl 3-chlorobenzoate (pH 7.9, 37°C, recombinant enzyme) [Sun 2014]; 0.08862 mM for 4-[(naphthalen-1-yl)methyl]-5-oxo-2,5-dihydrothiophen-3-yl 2-methylbenzoate (pH 7.9, 37°C, recombinant enzyme) [Sun 2014]; 0.0921 mM for 4-[(naphthalen-1-yl)methyl]-5-oxo-2,5-dihydrothiophen-3-yl 2-methoxybenzoate (pH 7.9, 37°C, recombinant enzyme) [Sun 2014]; 0.1 mM for 4-[(naphthalen-1-yl)methyl]-5-oxo-2,5-dihydrothiophen-3-yl 2-bromobenzoate (above, pH 7.9, 37°C, recombinant enzyme) [Sun 2014]; 0.1 mM for 4-[(naphthalen-1-yl)methyl]-5-oxo-2,5-dihydrothiophen-3-yl 2-chlorobenzoate (above, pH 7.9, 37°C, recombinant enzyme) [Sun 2014]; 0.1 mM for 4-[(naphthalen-1-yl)methyl]-5-oxo-2,5-dihydrothiophen-3-yl 2-chloropyridine-3-carboxylate (above, pH 7.9, 37°C, recombinant enzyme) [Sun 2014]; 0.1 mM for 4-[(naphthalen-1-yl)methyl]-5-oxo-2,5-dihydrothiophen-3-yl 2-fluorobenzoate (above, pH 7.9, 37°C, recombinant enzyme) [Sun 2014]
IC50 in Staphylococcus aureus: 0.1 mM for 4-[(naphthalen-1-yl)methyl]-5-oxo-2,5-dihydrothiophen-3-yl 2-nitrobenzoate (above, pH 7.9, 37°C, recombinant enzyme) [Sun 2014]; 0.1 mM for 4-[(naphthalen-1-yl)methyl]-5-oxo-2,5-dihydrothiophen-3-yl 6-chloropyridine-3-carboxylate (above, pH 7.9, 37°C, recombinant enzyme) [Sun 2014]; 0.1 mM for 4-[(naphthalen-1-yl)methyl]-5-oxo-2,5-dihydrothiophen-3-yl 6-hydroxypyridine-3-carboxylate (above, pH 7.9, 37°C, recombinant enzyme) [Sun 2014]; 0.1 mM for 4-[(naphthalen-1-yl)methyl]-5-oxo-2,5-dihydrothiophen-3-yl pyridine-3-carboxylate (above, pH 7.9, 37°C, recombinant enzyme) [Sun 2014]; 0.1 mM for 4-[(naphthalen-1-yl)methyl]-5-oxo-2,5-dihydrothiophen-3-yl pyridine-4-carboxylate (above, pH 7.9, 37°C, recombinant enzyme) [Sun 2014]
pH optimum in Staphylococcus aureus: 7.9 (assay at) [Brown 1999, Sun 2014]
Temperature optimum in Staphylococcus aureus: 37 °C (assay at) [Brown 1999, Sun 2014]
Crystal structure in Staphylococcus aureus: enzyme complexed to a tyrosyl aryl dipeptide inhibitor, structure analysis [Jarvest 1999]; crystal structure determination by X-ray diffraction, enzyme complexed with inhibitors at 2.8 A resolution, and truncated enzyme complexed with inhibitors at 2.2 A resolution [Qiu 2001]
Cloning in Staphylococcus aureus: expressed in Escherichia coli [Wang 2013]; recombinant overexpression in Escherichia coli [Sun 2014]
Purification in Staphylococcus aureus: recombinant enzyme to near homogeneity [Brown 1999]
Application in Staphylococcus aureus: medicine (enzyme inhibitors can be used as antibacterial agents) [Brown 1999]; pharmacology (design of antimicrobial agents against Staphylococcus aureus, largely responsible for hospital-acquired infections, on the basis of knowledge of the crystal structure and the revealed catalytic mechanism) [Qiu 2001]; drug development (TyrRS enzymes are candidates for therapeutic targets in the prevention and therapy of microbial infections) [Skupinska 2017]
Names used in Staphylococcus aureus: tyrosyl tRNA synthetase [Brown 1999, Jarvest 1999]; Tyrosine tRNA synthetase [Qiu 2001]; Tyrosyl-tRNA synthetase [Li 2008, Wang 2013, Xiao 2015, Skupinska 2017]; TyrRS [Li 2008, Xiao 2011, Skupinska 2017]

References:
[Brown 1999] Brown, P.; Richardson, C.M.; Mensah, L.M.; O'Hanlon, P.J.; Osborne, N.F.; Pope, A.J.; Walker, G. Molecular recognition of tyrosinyl adenylate analogues by prokaryotic tyrosyl tRNA synthetases (1999), Bioorg. Med. Chem., 7, 2473-2485.
[Jarvest 1999] Jarvest, R.L.; Berge, J.M.; Houge-Frydrych, C.S.; Janson, C.; Mensah, L.M.; O'Hanlon, P.J.; Pope, A.; Saldanha, A.; Qiu, X. Interaction of tyrosyl aryl dipeptides with S. aureus tyrosyl tRNA synthetase: inhibition and crystal structure of a complex (1999), Bioorg. Med. Chem. Lett., 9, 2859-2862.
[Qiu 2001] Qiu, X.; Janson, C.A.; Smith, W.W.; Green, S.M.; McDevitt, P.; Johanson, K.; Carter, P.; Hibbs, M.; Lewis, C.; Chalker, A.; Fosberry, A.; Lalonde, J.; Berge, J.; Brown, P.; Houge-Frydrych, C.S.; Jarvest, R.L. Crystal structure of Staphylococcus aureus tyrosyl-tRNA synthetase in complex with a class of potent and specific inhibitors (2001), Protein Sci., 10, 2008-2016.
[Li 2008] Li, T.; Froeyen, M.; Herdewijn, P. Comparative structural dynamics of Tyrosyl-tRNA synthetase complexed with different substrates explored by molecular dynamics (2008), Eur. Biophys. J., 38, 25-35.
[Xiao 2011] Xiao, Z.P.; Ouyang, H.; Wang, X.D.; Lv, P.C.; Huang, Z.J.; Yu, S.R.; Yi, T.F.; Yang, Y.L.; Zhu, H.L. 4-Alkoxy-3-arylfuran-2(5H)-ones as inhibitors of tyrosyl-tRNA synthetase: Synthesis, molecular docking and antibacterial evaluation (2011), Bioorg. Med. Chem., 19, 3884-3891.
[Wang 2013] Wang, X.D.; Deng, R.C.; Dong, J.J.; Peng, Z.Y.; Gao, X.M.; Li, S.T.; Lin, W.Q.; Lu, C.L.; Xiao, Z.P.; Zhu, H.L. 3-Aryl-4-acyloxyethoxyfuran-2(5H)-ones as inhibitors of tyrosyl-tRNA synthetase: synthesis, molecular docking and antibacterial evaluation (2013), Bioorg. Med. Chem., 21, 4914-4922.
[Xiao 2015] Xiao, Z.P.; Wei, W.; Wang, P.F.; Shi, W.K.; Zhu, N.; Xie, M.Q.; Sun, Y.W.; Li, L.X.; Xie, Y.X.; Zhu, L.S.; Tang, N.; Ouyang, H.; Li, X.H.; Wang, G.C.; Zhu, H.L. Synthesis and evaluation of new tyrosyl-tRNA synthetase inhibitors as antibacterial agents based on a N2-(arylacetyl)glycinanilide scaffold (2015), Eur. J. Med. Chem., 102, 631-638 .
[Sun 2014] Sun, J.; Liu, J.; Zhou, W.; Guo, F.; Wang, X.; Zhu, H. 4-Hydroxy-3-(naphthalen-1-ylmethyl)thiophen-2(5H)-one as inhibitors of tyrosyl-tRNA synthase Synthesis, molecular docking and antibacterial evaluation (2014), J. Mol. Struct., 1056-1057, 104-109 .
[Skupinska 2017] Skupinska, M.; Stepniak, P.; Letowska, I.; Rychlewski, L.; Barciszewska, M.; Barciszewski, J.; Giel-Pietraszuk, M. Natural compounds as inhibitors of tyrosyl-tRNA synthetase (2017), Microb. Drug Resist., 23, 308-320 .